GMP (cpd00126) in ModelSEED biochemistry

formula C10H12N5O8P, charge -2, mass 362.0; SMILES Nc1nc2c(ncn2[C@@H]2O[C@H](COP(=O)([O-])[O-])[C@@H](O)[C@H]2O)c(=O)[nH]1; InChIKey RQFCJASXJCIDSX-UUOKFMHZSA-L

Synonyms: 5'-O-phosphonatoguanosine; GMP dianion; GMP(2-); Guanosine 5'-monophosphate; Guanosine 5'-phosphate; Guanosine monophosphate; Guanylic acid; guanine ribotide

KEGG C00144; MetaCyc GMP; ChEBI 58115; BiGG gmp

Formed in:
- H2O + GDP => Phosphate + H+ + GMP (rxn00236, EC 3.6.1.42, 3.6.1.5)
- H2O + GTP => PPi + H+ + GMP (rxn00301, EC 3.6.1.19, 3.6.1.8)
- H2O + GDP-mannose => 2 H+ + GMP + D-Mannose1-phosphate (rxn00639, EC 3.6.1.-, 3.6.1.21)
- NADP + NH3 + IMP => NADPH + 2 H+ + GMP (rxn00837, EC 1.6.6.8, 1.7.1.7)
- ATP + Guanosine <=> ADP + H+ + GMP (rxn00914, EC 2.7.1.73)
- ATP + NH3 + XMP => PPi + AMP + 2 H+ + GMP (rxn00916, EC 6.3.4.1, 6.3.5.2)
- H2O + ATP + L-Glutamine + XMP => PPi + AMP + L-Glutamate + 2 H+ + GMP (rxn00917, EC 6.3.5.2)
- H2O + GppppG => GTP + 2 H+ + GMP (rxn00918, EC 3.6.1.17)
- H2O + GDP-glucose => 2 H+ + Glucose-1-phosphate + GMP (rxn00919, EC 3.6.1.21)
- H2O + cGMP => H+ + GMP (rxn00920, EC 3.1.4.17, 3.1.4.35)
- ATP + GTP + Cobinamide + alpha-Ribazole <=> ADP + PPi + 2 H+ + GMP + Vitamin B12 (rxn03386)
- alpha-Ribazole + Adenosylcobinamide-GDP <=> 2 H+ + GMP + Calomide (rxn03538, EC 2.7.8.26)
- H+ [outside] + GMP [outside] <=> H+ [inside] + GMP [inside] (rxn05471)
- GMP [inside] <=> GMP [outside] (rxn08664)
- Adenosylcobinamide-GDP + N1-(alpha-D-ribosyl)-5-hydroxybenzimidazole <=> H+ + GMP + Adenosylcobalamin-HBI (rxn10429)
- H2O + coenzyme F390 (guanosine) <=> H+ + GMP + coenzyme ferredoxin 420-2 (oxidized) (rxn10465)
- 7,8-didemethyl-8-hydroxy-5-deazariboflavin + lactyl-(2)-diphospho-(5')-guanosine <=> H+ + GMP + coenzyme ferredoxin 420-0 (rxn10566)
- 2 H2O + GTP => 2 Phosphate + 2 H+ + GMP (rxn10791)
- GDP-mannose + Phosphomannan <=> H+ + GMP + Phosphomannan mannosephosphate (rxn11581, EC 2.7.8.9)
- GDP-mannose [inside] + GMP [outside] <=> GDP-mannose [outside] + GMP [inside] (rxn13296)
- 4 H+ + 2 GDP-D-rhamnose + Rha-(alpha1,3)-N-acetylglucosamine pyrophosphorylundecaprenol <=> 2 GMP + Rha-(a1,3)-Rha-(a1,3)-Rha-(a1,3)-N-acetylglucosamine pyrophosphorylundecaprenol (rxn13900)
- 2 H+ + GDP-D-rhamnose + Rha-(a1,3)-Rha-(a1,3)-Rha-(a1,3)-N-acetylglucosamine pyrophosphorylundecaprenol <=> GMP + Rha-(a1,2)-Rha-(a1,3)-Rha-(a1,3)-Rha-(a1,3)-N-acetylglucosamine pyrophosphorylundecaprenol (rxn13901)
- 7,8-didemethyl-8-hydroxy-5-deazariboflavin + lactyl-(2)-diphospho-(5')-guanosine <=> H+ + GMP + Coenzyme F420-0 (rxn16235, EC 2.7.8.28)
- alpha-Ribazole 5'-phosphate + Adenosylcobinamide-GDP <=> 2 H+ + GMP + adenosylcobalamin 5'-phosphate (rxn19319, EC 2.7.8.26)
- 2 H2O + GDP-L-galactose => Phosphate + 2 H+ + GMP + beta-L-galactose (rxn23753)
- H2O + GMP-N-epsilon-(N-alpha-acetyl lysine methyl ester) 5'-phosphoramidate => GMP + N-alpha-acetyl lysine methyl ester (rxn26070, EC 3.9.1.-)
- GTP + 5Prime-OH-Terminated-RNAs + Cyclic-Phosphate-Terminated-RNAs <=> PPi + GMP + Ligated-RNAs (rxn26437)
- GppppG => GTP + GMP (rxn30588, EC 3.6.1.17-)
- ATP + L-Glutamine + XMP => PPi + AMP + L-Glutamate + GMP (rxn30688)
- GDP-L-galactose => GMP + L-Galactose 1-phosphate (rxn31052)
- GTP + RNA 3'-terminal-phosphate <=> PPi + GMP + RNA terminal-2',3'-cyclic-phosphate (rxn40308, EC 6.5.1.5)
- 3-Hydroxy-Terminated-DNAs + G-5-prime-PP-5-prime-DNA <=> H+ + GMP + DNA-N (rxn40549)
- H2O + G-5-prime-PP-5-prime-DNA <=> 2 H+ + GMP + 5-Phospho-terminated-DNAs (rxn40817, EC 3.1.11.8)
- Adenosylcobinamide-GDP + 5-methoxy-6-methylbenzimidazole ribotide phosphate <=> 2 H+ + GMP + 5-methoxy-6-methylbenzimidazolyl cobamide 5'-phosphate (rxn42470, EC 2.7.8.26)
- H2O + GTP + 5Prime-OH-Terminated-RNAs + Cyclic-Phosphate-Terminated-RNAs <=> PPi + H+ + GMP + RNA-Holder (rxn42616, EC 6.5.1.8)
- 7-alpha-D-Ribosyladenine 5'-phosphate + Adenosylcobinamide-GDP <=> H+ + GMP + Coalpha-[alpha-(adenin-9-yl)]-Cobeta-adenosylcobamide 5'-phosphate (rxn43261)
- RNA-with-3-prime-pp-5-prime-G-cap <=> H+ + GMP + Cyclic-Phosphate-Terminated-RNAs (rxn43788)
- GTP + 3-Prime-Phosphate-Terminated-RNAs + 5Prime-OH-Terminated-RNAs <=> PPi + GMP + RNA-Holder (rxn43810)
- 5Prime-OH-Terminated-RNAs + RNA-with-3-prime-pp-5-prime-G-cap <=> H+ + GMP + RNA-Holder (rxn43873)
- Adenosylcobinamide-GDP + 5-methoxybenzimidazole ribotide phosphate <=> H+ + GMP + 5-methoxybenzimidazolylcobamide (rxn44147)
- Adenosylcobinamide-GDP + 5-methylbenzimidazole ribotide phosphate <=> 2 H+ + GMP + 5-methylbenzimidazolyl cobamide 5'-phosphate (rxn45110)
- GTP + 5-Dephospho-DNA + 3-Prime-Phosphate-Terminated-DNAs <=> PPi + GMP + DNA-N (rxn45256)
- Adenosylcobinamide-GDP + 4-methylphenyl 5-phospho-alpha-D-ribofuranoside <=> H+ + GMP + 4-methylphenyl adenosylcobamide 5'-phosphate (rxn45708)
- H2O + GTP + Pre-tRNA-3-prime-half-molecules + Pre-tRNA-5-prime-half-molecules <=> PPi + H+ + GMP + CPD0-2350 (rxn45940)
- Adenosylcobinamide-GDP + 5-hydroxybenzimidazole ribotide phosphate <=> 3 H+ + GMP + Coalpha-[alpha-(5-hydroxybenzimidazolyl)]-Cobeta-adenosylcobamide 5'-phosphate (rxn46006)
- GTP + 3-Prime-Phosphate-Terminated-RNAs <=> PPi + GMP + Cyclic-Phosphate-Terminated-RNAs (rxn47140, EC 6.5.1.5)
- H2O + DNA-with-3-prime-pp-5-prime-G-cap <=> 2 H+ + GMP + 3-Prime-Phosphate-Terminated-DNAs (rxn47169, EC 3.1.12.2)
- Adenosylcobinamide-GDP + 2-methyladenine ribotide phosphate <=> H+ + GMP + Coalpha-[alpha-(2-methyladenin-9-yl)]-Cobeta-adenosylcobamide 5'-phosphate (rxn47436)
- 5-Dephospho-DNA + DNA-with-3-prime-pp-5-prime-G-cap <=> H+ + GMP + DNA-N (rxn47520)
- GTP + 3-Hydroxy-Terminated-DNAs + 5-Phospho-terminated-DNAs <=> PPi + GMP + DNA-N (rxn47612)
- Adenosylcobinamide-GDP + N1-(5'-phospho-alpha-D-ribosyl)-benzimidazole <=> H+ + GMP + Coalpha-[alpha-(benzimidazolyl)]-Cobeta-adenosylcobamide 5'-phosphate (rxn47628)
- Adenosylcobinamide-GDP + Phenyl 5-phospho-alpha-D-ribofuranoside <=> H+ + GMP + phenyl cobamide 5'-phosphate (rxn48351)
- GTP + a 3'-end 3'-phospho-ribonucleotide-RNA <=> PPi + GMP + a 3'-end 2',3'-cyclophospho-ribonucleotide-RNA (rxn48872)
- alpha-Ribazole + Adenosylcobinamide-GDP <=> 2 H+ + GMP + adenosylcob(III)alamin (rxn49027)
- 7,8-didemethyl-8-hydroxy-5-deazariboflavin + enolpyruvoyl-2-diphospho-5'-guanosine <=> H+ + GMP + dehydro coenzyme F420-0 (rxn49797)
- H2O + a 5'-end guanosine-5'-diphospho-5'-(2'-deoxyribonucleoside)-DNA <=> 2 H+ + GMP + a 5'-end 5'-monophospho-2'-deoxyribonucleoside-DNA (rxn53266)
- H2O + a 3'-end 2'-deoxyribonucleotide-3'-diphospho-5'-guanosine-DNA <=> 2 H+ + GMP + a 3'-end 2'-deoxyribonucleotide 3'-phosphate-DNA (rxn53267)
- 2 H2O + cdiGMP => 2 H+ + 2 GMP (rxn53383)
- N(2)-(1-hydroxy-2-oxopropyl)-GMP => GMP + 2-Oxopropanal (rxn54251)
- N(2)-(1-hydroxy-2-oxoethyl)-GMP => GMP + Glyoxal (rxn54252)
- H2O + N(2)-(1-hydroxy-2-oxopropyl)-GMP => H+ + GMP + Lactate (rxn54259)
- H2O + N(2)-(1-hydroxy-2-oxoethyl)-GMP => H+ + GMP + Glycolate (rxn54268)
- 2 H2O + Cyclic GMP-AMP => AMP + 2 H+ + GMP (rxn54555)
- 7,8-didemethyl-8-hydroxy-5-deazariboflavin + 3-[(R)-glyceryl]-diphospho-5'-guanosine <=> H+ + GMP + oxidized 3PG-factor420-0 (rxn55467)
- NAD [outside] + GMP [inside] <=> NAD [inside] + GMP [outside] (rxn55859)
- GTP + a 3'-end 3'-phospho-ribonucleotide-RNA + a 5'-end dephospho-ribonucleoside-RNA <=> PPi + GMP + a ribonucleotidyl-ribonucleotide-RNA (rxn56458)
- H2O + GTP + a 3'-end 2',3'-cyclophospho-ribonucleotide-RNA + a 5'-end dephospho-ribonucleoside-RNA <=> PPi + H+ + GMP + a ribonucleotidyl-ribonucleotide-RNA (rxn56459)
- a 5'-end dephospho-ribonucleoside-RNA + a 3'-terminal ribonucleotide 3'-(5'-diphosphoguanosine)-RNA <=> H+ + GMP + a ribonucleotidyl-ribonucleotide-RNA (rxn56462)
- GDP-mannose + {[alpha-D-Man-(1->2)-alpha-D-Man-(1->2)]-alpha-D-Man-(1->6)}60-(Man9GlcNAc2-[protein] <=> H+ + GMP (rxn57926)
- GDP-mannose + Man-13-Man-13-Man-12-Man-12-Man-Proteins <=> H+ + GMP + an alpha-D-Man-(1->3)-alpha-D-Man-(1->3)-[alpha-D-Man-6P-]-alpha-D-Man-(1->2)-alpha-D-Man-(1->2)-alpha-D-Man-3-O-(Ser/Thr)-[protein] (rxn59540)
Consumed in:
- ATP + GMP <=> ADP + GDP (rxn00239, EC 2.7.4.8)
- H2O + GMP <=> Phosphate + Guanosine (rxn00913, EC 3.1.3.5)
- PPi + GMP <=> PRPP + Guanine (rxn00915, EC 2.4.2.22, 2.4.2.7)
- GMP => GDP-mannose (rxn06533, EC 2.7.8.9)
- dATP + GMP <=> GDP + dADP (rxn09562)
- 240 ATP + 26.2 AMP + 20 CMP + 21.6 UMP + 32.2 GMP <=> 240 ADP + 240 Phosphate + 100 RNA (rxn11297)
- PPi + AMP + GMP => H2O + ATP + Glutamine + XMP (rxn34064, EC 6.3.5.2)
- H2O + GMP <=> ribose-5-phosphate + Guanine (rxn53352)
- GMP + Inosine <=> IMP + Guanosine (rxn56742)